Ribulose-phosphate 3-epimerase (RPE1, YJL121C, UniProt P46969); also called Pentose-5-phosphate 3-epimerase, PPE, RPE

Organism: Saccharomyces cerevisiae S288C
EC: 5.1.3.1
Location: Cytoplasm
General function: Involved in catalytic activity
Specific function: Involved in the protective response to oxidative stress

Pathways:
Riboneogenesis (PW002511); xylitol degradation (PW002433); Pentose and glucuronate interconversions (ec00040); Pentose phosphate pathway (ec00030)

Reactions:
Xylulose 5-phosphate => L-ribulose 5-phosphate
Xylulose 5-phosphate => D-ribulose 5-phosphate
Xylulose 5-phosphate <=> D-ribulose 5-phosphate
D-ribulose 5-phosphate <=> Xylulose 5-phosphate

Metabolites:
Xylulose 5-phosphate; D-ribulose 5-phosphate

Gene Ontology:
Function: isomerase activity; racemase and epimerase activity; racemase and epimerase activity, acting on carbohydrates and derivatives; ribulose-phosphate 3-epimerase activity; catalytic activity
Process: metabolic process; primary metabolic process; carbohydrate metabolic process

References:
PMID 8929392, PMID 8879247, PMID 8948101, PMID 8641269, PMID 17322287, PMID 14562106, PMID 18407956